Pathway figure: Simulating EGFR-ERK Signaling Control by Scaffold Proteins KSR and MP1 Reveals Differential Ligand-Sensitivity Co-Regulated by Cbl-CIN85 and Endophilin
Paper: Simulating EGFR-ERK Signaling Control by Scaffold Proteins KSR and MP1 Reveals Differential Ligand-Sensitivity Co-Regulated by Cbl-CIN85 and Endophilin. Lu Huang, et al. PLoS One. 2011;6(8):e22933. PMC3148240, F1
Candidate Homo sapiens genes, from OCR of the figure and alias matching: EGF, EGFR, SRC, RHOA, PTEN

Caption: More detailed biochemical model of scaffolding actions of KSR and MP1 in the dashed rectangular boxes are shown in and , respectively. Molecules highlighted in blue, green and orange boxes represent the separate modules of Ras/ERK signaling operating from the conventional mode (no-scaffolds; membrane), KSR-supported mode (membrane) and MP1-supported mode (late endosome), respectively.
